Maleylacetoacetate isomerase (Glutathione S-transferase zeta 1, gstz1, UniProt Q6DGL3)

Organism: not recorded

Reactions catalysed:
Maleylacetoacetic acid => 4-Fumarylacetoacetic acid